Organism: Xanthomonas campestris pv. campestris str. ATCC 33913
Source: RegPrecise 3
Regulator type: Transcription factor
Size: 2 genes in 1 operons
Method: comparative genomics reconstruction; positions are relative to the first gene's start codon

Regulated operons:
- mdcA-mdcC. Sites: ATAATTACGATGTAATTAC at -56 (score 6.7); GTAATTACTTCGACATTAC at -45 (score 5.2). Genes: mdcA (XCC3609): Malonate decarboxylase alpha subunit; mdcC (XCC3610): Malonate decarboxylase delta subunit.

Regulon: MlnR regulon
Biological process: Malonate metabolism
Regulator family: GntR/Others
Regulator locus tag: XCC3617
Regulog: MlnR - Xanthomonadales
